Reaction catalysed:
- Eliminative cleavage of beta-D-glucopyranosyl-(1->4)-beta-D-glucopyranosyluronate bonds of gellan backbone releasing tetrasaccharides containing a 4-deoxy-4,5-unsaturated D-glucopyranosyluronic acid at the non-reducing end. The tetrasaccharide produced from deacetylated gellan is beta-D-4-deoxy-Delta(4)-GlcAp-(1->4)-beta-D-Glcp-(1->4)-alpha-L-Rhap-(1->3)-beta-D-Glcp

Swiss-Prot proteins (2 in 2 organisms):
- Bacillus sp: O82833
- Geobacillus stearothermophilus (Bacillus stearothermophilus): P85513

This is EC 4.2.2.25, gellan lyase.
Class: Lyases (EC 4.-.-.-) > Carbon-oxygen lyases (EC 4.2.-.-) > Acting on polysaccharides (EC 4.2.2.-)
Comments:
- The enzyme is highly specific to gellan, especially deacetylated gellan.
